A drug

[Properties]
- Formula: C16H21NO4
- Exact mass: 291.1471
- Mol weight: 291.34

[Efficacy]
- Antiglaucoma, beta-Adrenergic receptor antagonist

[Targets]
- ADRB

[Pathways of the targets]
- Calcium signaling pathway (hsa04020)
- Neuroactive ligand-receptor interaction (hsa04080)

[Class]
- Cardiovascular agent
- DG01466  Adrenergic receptor antagonist
- DG01464  beta-Adrenergic receptor antagonist (Beta blocker)
- Ophthalmic agent
- DG03201  Intraocular pressure lowering agent

This drug is Befunolol (INN).
KEGG drug D07496

[Classification]
- Anatomical Therapeutic Chemical (ATC) classification > S SENSORY ORGANS > S01 OPHTHALMOLOGICALS > S01E ANTIGLAUCOMA PREPARATIONS AND MIOTICS > S01ED Beta blocking agents > S01ED06 Befunolol
- Drug groups > Cardiovascular agent > DG01466  Adrenergic receptor antagonist > DG01464  beta-Adrenergic receptor antagonist (Beta blocker) > DG01138  Befunolol
- Drug groups > Ophthalmic agent > DG03201  Intraocular pressure lowering agent > DG01138  Befunolol
- Target-based classification of drugs > G Protein-coupled receptors > Rhodopsin family > Adrenaline > ADRB

[Comment]
- Propranolol derivative
- ATC code: S01ED06
- Chemical structure group: DG01138

[Cross-references]
- CAS: 39552-01-7
- PubChem: 51091821
- LigandBox: D07496
- J-GLOBAL: J16.631F
